A human disease entry

Genes:
* HOXD10 (homeobox D10)

The disease described above: Congenital vertical talus
KEGG disease H00929
Category: Congenital malformation

Congenital vertical talus is a primary dislocation of the talonavicular joint of autosomal dominant mode of inheritance. It is associated with rigid dorsal dislocation of the navicular over the neck of the talus, causing a flatfoot deformity known as 'rocker-bottom foot'. It occurs in syndromic deformity but is rarely in isolation.

Classification:
* Human diseases in ICD-11 classification > 20 Developmental anomalies > Structural developmental anomalies primarily affecting one body system > Structural developmental anomalies of the skeleton > LB98  Congenital deformities of feet

Cross-references:
* ICD-11: LB98.4
* MeSH: D005413
* OMIM: 192950

References:
* Merrill LJ et al. Skeletal muscle abnormalities and genetic factors related to vertical talus. Clin Orthop Relat Res 469:1167-74 (2011) doi:10.1007/s11999-010-1475-5
* Levinsohn EM et al. Congenital vertical talus in four generations of the same family. Skeletal Radiol 33:649-54 (2004) doi:10.1007/s00256-004-0851-1
* Shrimpton AE et al. A HOX gene mutation in a family with isolated congenital vertical talus and Charcot-Marie-Tooth disease. Am J Hum Genet 75:92-6 (2004) doi:10.1086/422015
* Dobbs MB et al. HOXD10 M319K mutation in a family with isolated congenital vertical talus. J Orthop Res 24:448-53 (2006) doi:10.1002/jor.20052
